Ortholog: sorting nexin-31
KEGG ortholog K17937
Symbol: SNX31

[Functional classification]
KEGG Orthology (KO) > Brite Hierarchies > Protein families: signaling and cellular processes > Domain-containing proteins not elsewhere classified
Domain-containing proteins not elsewhere classified > Phox homology (PX) domain-containing proteins > Sorting nexins

[Genes in model organisms]
Homo sapiens (human): SNX31
Mus musculus (house mouse): Snx31
Rattus norvegicus (rat): Snx31

[Cross-references]
TC: 9.A.3.1.2

[References]
Seet LF and Hong W. The Phox (PX) domain proteins and membrane traffic. Biochim Biophys Acta 1761:878-96 (2006) PMID:16782399
